Androgen receptor signaling pathway
Pan troglodytes pathway, WikiPathways WP897
This pathway was inferred from Homo sapiens pathway WP138(r47971)] with a 83% conversion rate.
Classified as: androgen signaling pathway

Androgens, mainly testosterone and 5alpha-dihydrotestosterone (DHT) play significant role in the growth and development of the male reproductive organs. These steroid hormones bring about their biological functions through their associations with Androgen receptor (AR), a 110 KDa ligand dependent transcription factor that falls under the group of nuclear receptor superfamily. DHT binds the receptor with high affinity compared to testosterone. The AR gene is located in the X chromosome at Xq11-12 site. AR is cytosolic protein, which in the ligand unbound state, is present as a complex with various Heat shock proteins primarily Hsp70, 90 and 56 as well as p23. Upon ligand binding, it dissociates from the complex. AR is found to be expressed in a number of tissues and cells including prostate, testis, seminal vescicle, epididymis, skin, skeletal muscle, cardiac muscle, liver and central nervous system. The protein has four functional domains- an N terminal domain (NTD), a DNA binding domain (DBD), a hinge region and a Ligand binding Domain (LBD). The DBD is a 658 amino acid residue region that has ZNF motifs which allows it bind to DNA. The rest of the domains are involved in dimerization and ligand binding. Two phosphorylation events are proposed to play very important role in the activation of the receptor upon ligand binding. The first phosphorylation event releases the ligand binding domain for hormone binding. The subsequent phosphorylation event is triggered upon hormone binding. Activated AR upon ligand binding undergoes conformational change to form a homodimer and interacts tightly with the Androgen Response Element (ARE). The androgen receptor is known to bind to many co-regulators at different time points and in different cell types. This DNA protein complex triggers the expression of various target genes that are associated with the male phenotype. Modulation of the AR activity is carried out by several transcription factors like ARA70, TR4, SRC family members and CBP/p300 and other associated proteins. FXXLF and WXXLF motifs containing coactivators such as the p160 members bind with the AF2 region of the Ligand Binding Domain of the AR. Androgen receptors are known to induce apoptosis under certain conditions. Various regulators that regulate androgen induced apoptosis include BRCA1 and Smad3 and Akt. Mutation in AR are also known to be associated in a number of diseases including spinal and bulbar muscular atrophy (SBMA) or Kennedy's disease and Androgen Insensitivity syndrome (AIS). Abnormal amplification of the androgen gene as well as deregulation of AR gene expression have been shown to be associated with prostate cancer.


Please access this pathway at NetSlim database.

If you use this pathway, please cite following paper:
Kandasamy, K., Mohan, S. S., Raju, R., Keerthikumar, S., Kumar, G. S. S., Venugopal, A. K., Telikicherla, D., Navarro, J. D., Mathivanan, S., Pecquet, C., Gollapudi, S. K., Tattikota, S. G., Mohan, S., Padhukasahasram, H., Subbannayya, Y., Goel, R., Jacob, H. K. C., Zhong, J., Sekhar, R., Nanjappa, V., Balakrishnan, L., Subbaiah, R., Ramachandra, Y. L., Rahiman, B. A., Prasad, T. S. K., Lin, J., Houtman, J. C. D., Desiderio, S., Renauld, J., Constantinescu, S. N., Ohara, O., Hirano, T., Kubo, M., Singh, S., Khatri, P., Draghici, S., Bader, G. D., Sander, C., Leonard, W. J. and Pandey, A. (2010). NetPath: A public resource of curated signal transduction pathways.  Genome Biology . 11:R3.

Interactions (the order is not curated; it follows the arrows of the diagram):
1. AR -> GNB2L1 (RACK1) (Stimulation of Androgen receptor with DHT induces the interaction of ligand binding domain of AR with RACK1 in LNCaP cells(cell line))
2. AR -> PTK2 {P} (dashed line)
3. AR -> SRC {P} (Androgen stimulation leads to interaction of androgen receptor with SRC and p85 alpha subunit of PI3-kinase in HEK293 cells.)
4. PTK2 {P} -> PIK3R1 {P} (dashed line)
5. SRC {P} -> PIK3R1 {P} (dashed line)
6. AR {P} -> EGFR (Stimulation with synthetic androgen R1881 induces the interaction of AR with EGFR in PC3 cells.)
7. AR {P} -> FLNA (hinge region of AR interacts with FLNA in a ligand enhanced manner in LNCaP cells (cell line))
8. AR {P} -> CAV1 (DHT stimulation leads to the interaction between AR and CAV1 in PC3 cell lines.; Overexpression of CAV1 enhances AR-mediated transcriptional activity and increases the sensitivity of AR to ligand-dependent activation in HEK 293 cells.)
9. AR {P} -> PTEN (Stimulation of Androgen receptor with DHT induces the interaction of Androgen receptor with PTEN in LNCaP cells.)
10. CDC42 -> RHOA (dashed line)
11. PIK3R2 {P} -> LOC741907 (RAC1) {GTP} (dashed line; DHT and testosterone induces activation of Rac1and CDC42 in LNCaP cells.)
12. PIK3R2 {P} -> AKT1 {P} (inhibited by PTEN; dashed line)
13. RHOB -> ROCK1 (dashed line; Testosterone stimulation leads to the activation of ROCK1 in DU145 and LNCaP cells.)
14. ROCK2 -> LIMK2 {P} (dashed line; Testosterone stimulation induces phoshorylation of LIMK2 in vitro.)
15. LIMK2 {P} -> DSTN {P} (dashed line; Testpsterone stimulation induces destrin phosphorylation in vitro)
16. DSTN {P} -> Actin polymerization (dashed line; Activation of RhoA/B and ROCK is implicated in membrane androgen receptor-dependent actin polymerization.)
17. UBE2I -> AR (Testosterone induces the sumoylation of Androgen receptor in HeLa cells.)
18. FKBP4 -> AR (Stimulation with DHT induces the interaction of FKBP52 with AR in rabbit reticulocyte.)
19. STUB1 -> AR (Stimulation with DHT induces the interaction of CHIP with NH2-terminal conserved motif of AR in COS-7 cells. CHIP functions as a negative regulator of AR transcriptional activity by promoting AR degradation.)
20. AR -> AR (dashed line)
21. AR -> ETV5 (DHT induces interaction between AR and ERM in CV-1 cells.)
22. CCNE1 -> AR (Androgen receptor interacts with CCNE1 in MDAH041 cells.)
23. PSMC3IP -> AR (AR interacts with TBPIP both in the presence and absence of DHT in LNCaP cells and in vitro. It acts as a positive regulator of AR transactivation.)
24. ZMIZ1 -> AR (Stimulation with DHT induces the interaction of androgen receptor with Zimp10 in CV1 cells. hZimp10 is capable of enhancing the sumoylation of AR.)
25. CREB1 {P} -> AR (Stimulation with DHT induces interaction of AR with CREB and this interaction is mediated by CBP in COS 7 cells.)
26. TGFB1I1 -> AR (AR interacts with ARA55 in H1299 human lung cancer cells in a ligand dependent manner.)
27. SIRT1 -> AR (SIRT1, a corepressor interacts with the conserved lysine motif of Androgen receptor in LNCaP cells.)
28. PRDX1 -> AR (Stimulation with DHT induces the interaction between Androgen Receptor and PRDX1 in COS-7 cells.)
29. PIAS4 -> AR (DNA binding domain of AR interacts with PIAS4 in vitro.)
30. CCND1 -> AR (N-terminal domain of AR interacts with Cyclin D1 in CV1 and LNCaP cells in a ligand-dependent manner and inhibits its transcriptional ability.)
31. RAD9A -> AR (Ligand binding domain of AR interacts with RAD9 in 293T cells and CWR22R cell lines.)
32. DAXX -> AR (Stimulation with Androgen induces the interaction of DAXX with N-terminal and the DNA-binding domain of AR in LNCaP and COS-1 cells.)
33. KAT5 -> AR (KAT5 acetylates AR in COS-7 cells.)
34. CTNNB1 -> AR (On stimulation with DHT, CTNNB1 interacts with AR in CV1 cells.; On stimulation with DHT, interaction of androgen receptor with TCF4 in CV1 cells.)
35. RNF14 -> AR (DHT induces the interaction between AR and ARA54 in HepG2, DU145 cells and enhances trans-activation of AR.)
36. KAT2B -> AR (PCAF acetylates AR at Lys-631, Lys-633, Lys-634by and thus enhances AR activity.)
37. SMARCE1 -> AR (Stimulation with DHT induces the interaction between Androgen receptor and BAF57 in LNCaP and LB1-Luc cells.)
38. ZNF318 -> AR (Stimulatio nwith DHT induces the interaction of TZF with activation function-1 (AF-1) domain of AR in LNCaP cells.)
39. CREBBP -> AR (AR interacts with CBP in COS-1 cells.)
40. RB1 -> AR (Stimualtion with DHT induces the interaction of NT and DB domain of AR with RB in DU145 cells.)
41. AES (TLE5) -> AR (R1881 induces the interaction of AES with N-terminal region of AR in PC3 cells. AES is acts as repressor of AR.)
42. FOXO1 -> AR (Foxo1 is recruited by liganded AR to the chromatin of AR target gene promoters, where it interferes with AR-DNA interactions.)
43. NR0B2 -> AR (On AR ligand dependant activation, NR0B2 interacts with AR at the NTD and LBD domain and inhibits AR transcriptional activity in yeast cells and CV-1 and CHO cells respectively.)
44. NR2C2 -> AR (DHT induces TR4 interaction with Androgen receptor in H1299 cells.)
45. CALR -> AR (On androgen stimulation, CALR interacts with AR in PC3 and Cos-7 cells and inhibits AR transcriptional activities in vivo.)
46. EP300 -> AR (On stimulation by DHT, EP300 acetylates ARat Lys residues at 631, 633,634 in DU145 cells.)
47. JUN -> AR (Stimulation with Androgen induces the interaction of region of AR between the DNA and ligand binding domains with the leucine zipper region of c-Jun in a ligand dependent manner in LNcap cells. c-Jun acts as both activator and repressor of AR.)
48. CARM1 -> AR (CARM1 an activator of AR interacts with AR.)
49. KDM1A -> AR (Stimulation with Androgen induces the interaction of LSD1 with AR in mouse testis. LSD1 demethylates histone and stimulate androgen receptor-dependent gene transcription.)
50. PARK7 -> AR (Androgen stimulates the interaction between Androgen receptor and PARK7 in LNCaP cells.)
51. NCOR1 -> AR (Stimulation with androgen induces the interaction of LBD domain of NCOR with AR in LNCaP cells.)
52. FHL2 -> AR (Stimulation with androgen receptor with DHT induces the interaction of androgen receptor with FHL2 in CV1 cells.)
53. SMAD4 -> AR (Stimulation with androgen induces the interaction of SMAD4 with DB and LB domains of AR in LNCaP cells.)
54. NCOA4 -> AR (DHT and testosterone induces the interaction between AR and ARA70 in HepG2, DU145 cells and yeast.)
55. LOC458308 (NCOA3) -> AR (DHT induces the interaction of NCOA3 with N-terminal and ligand binding domiains of Androgen receptor in Yeast cells.)
56. BAG1 -> AR (BAG1L interacts with NH2-terminal region of AR in COS-7 cells.)
57. LOC100616510 (GSK3B) -> AR (Upon stimulation of Androgen receptor with androgen leads to the interaction and phosphorylation of ligand binding domain of AR by GSK3beta in DU-145, LNCaP , PC3 and COS-1 cells(cell line). This results in the suppression of androgen receptor activity.)
58. PATZ1 -> AR (Stimulation with androgen induces the interaction of AR with PATZ in CV-1 cells.)
59. PATZ1 -> LOC461077 (PATZ1 interacts with RNF4 in CV-1 cells.)
60. LOC461077 -> AR (AR interacts with RNF4 in CV-1 cells.)
61. MDM2 -> AR (AR and HDAC1 are ubiquitinated by MDM2 in response to Androgen in LNCaP cells.)
62. MDM2 -> HDAC1 (AR and HDAC1 are ubiquitinated by MDM2 in response to Androgen in LNCaP cells.)
63. HDAC1 -> AR (On androgen stimulation, HDAC1 interacts with AR and induces the deacetylation of AR in COS-7 cells.)
64. PIAS2 -> AR (Testosterone induces the interaction between Androgen Receptor and ARIP3 in HeLa, COS-1 and mammalian cells and in vitro.; low amounts of coexpressed ARIP3 enhanced AR-dependent transactivation up to 4-fold, but the effect vanished gradually with increasing amounts of ARIP3 expression plasmid in COS-1 cells.)
65. RAN -> AR (ARA24 interacting with AR from the DHT-treated LNCaP cells)
66. BRCA1 -> AR (DHT induces interaction of AR with BRCA1 in prostate cancer DU145 and PC-3 cells .)
67. RELA -> AR (Testosterone induces the between Androgen Receptor and RELA in COS-1 cells.)
68. RUNX2 -> AR (Stimulation with DHT induces the interaction of DNA binding domain of AR with PST and RUNT domians of RUNX2 in MC3T3-E1 and PC3 cells. AR abrogates RUNX2 its recruitment to DNA.)
69. MYST2 (KAT7) -> AR (DHT induces the interaction between AR and HBO1 in CV-1 and PC-3 cells.)
70. NCOA1 -> AR (SRC-1 and TIF2 forms a complex and interacts with AR in LNCaP and androgen independent CDC2 cells.)
71. UBE3A -> AR (Stimulation with R1881 induces interaction between E6-AP and androgen receptor in prostrate cancer cell lines.)
72. PIAS1 -> AR (Stimulation with Androgen indices the interaction of iDNA binding domain of Androgen receptor interacts with LXXLL motifs of PIAS1 in COS-1 cells. PIAS1 acts as both coactivator and repressor of androgen receptor.)
73. SMAD3 -> AR (Stimulation with Androgen induces the interaction of SmAD3 withLB domina of AR in LNCaP cells. SmAD3 acts as both coactivator and repressor of AR.)
74. SMAD3 drives transcription or translation of KLK3 RNA (SMAD3 which acts both coactivator and repressor of AR induces the expression of PSA in LNCaP cells.)
75. RNF6 -> AR (RNF6 ubiquitinates AR at Lys-846 and Lys-848 in CWR-R1, LNCaP and COS-1 cells.)
76. RNF6 drives transcription or translation of RLN1 RNA (dashed line; RNF6, an coactivator of AR induces the expression of RLN1.)
77. RNF6 drives transcription or translation of BMF RNA (this step -> PPAP2A RNA (transcription/translation); dashed line)
78. PAK6 -> AR (Stimulation with androgen induces the interaction PAK6 with DB and LB domain of AR in CV1 cells. PAK6 is an activator of AR.)
79. PIAS3 -> AR (DHT stimulation induces the interaction of PIAS3 with AR in LNCaP cells. PIAS3 acts as both activator and repressor of AR.)
80. TGIF1 -> HDAC1 (DHT induces the interaction between TGIF and SIN3A and HDAC1 in CV1 cells.This complex suppresses AR transactivation.)
81. SP1 -> AR (Stimulation with Androgen induces the interaction of SP1 with AR in LNCaP-FGC and SK-N-BE(2)-C cells.)
82. SP1 drives transcription or translation of CDKN1A RNA (Stimulation with Androgen induces the interaction of SP1 with AR which results in the induction of p21 transcription in SK-N-BE(2)-C tumor cells.)
83. STAT3 -> AR (DHT induces the interaction between Androgen receptor and STAT3 in LNCaP cells.)

Also drawn, without a connecting line: LOC741907 (RAC1) {GTP}

Genes and proteins (89): KDM1A, BMF, PIAS3, SIRT1, SMARCE1, RNF6, NR2C2, RAD9A, RHOA, RHOB, PSMC3IP, SMAD4, FKBP4, NCOR2, PIAS1, SUMO1, AR, RUNX2, RAC1, PRDX1, KAT2B, CDC42, NCOR1, STAT3, ROCK1, EGFR, HDAC1, PIK3R2, CREB1, RLN1, FOXO1, KAT7, SIN3A, DSTN, RB1, TLE5, CARM1, PATZ1, TGIF1, KLK3, PPAP2A, NCOA3, ZNF318, SMAD3, PARK7, ZMIZ1, CDKN1A, EFCAB6, DAXX, RELA, BAG1, LIMK2, MDM2, STUB1, SP1, ROCK2, PTK2, PAK6, UBE3A, ETV5, NR0B2, CAV1, SRC, NCOA1, RAN, RNF14, PIAS4, FLNA, EP300, CTNNB1, RACK1, CALR, PIK3R1, AKT1, PTEN, UBE2I, PIAS2, BRCA1, CCND1, FHL2, CREBBP, NCOA4, JUN, NCOA2, GSK3B, TGFB1I1, KAT5, CCNE1, LOC461077

Diagram labels: Androgen Receptor Signaling Pathway; LEGEND; Protein; mRNA; Enzyme Complex; Protein - protein dissociation; Leads to through unknown mechanism; Negative regulation of gene expression; Auto catalysis; Demethylation; Palmitoylation; Proteolytic cleavage; Induced catalysis; Induced activation; Small molecule; Molecule; Translocation; Negative regulators; Positive regulators; Plasma membrane; Cytoplasm; Extracellular; Endosome; Endoplasmic reticulum; Golgi apparatus; Mitochondrion; Nucleus
Notes on components:
- PTK2 {P}: DHT and testosterone induces phosphorylation of FAK in LNCaP cells.
References:
- Kandasamy K et al. (2010) NetPath: a public resource of curated signal transduction pathways. Genome Biol. PMID 20067622